Relations of Homo sapiens LINC01501 in Comparative Toxicogenomics Database, through Pathway Commons

LINC01501 is affected by bisphenol A [PMID 31601247]; sodium arsenite [PMID 29301061].